Possible Homo sapiens genes, matched automatically to the figure's text: ACTA1, ACTA2, ACTB, ACTC1, ACTG1, ACTG2, KDR, FLT1, FLT4, CDH5, PIK3CA, PIK3CB, PIK3CD, PIK3CG, PIK3R3, PIK3R4, PIK3R5, PIK3R6, PIK3R1, PIK3R2, AKT1, RAC1, RAC2, RAC3, RHOG, CDH1, CDH10, CDH11, CDH12, CDH13, CDH15, CDH16, CDH17, CDH18, CDH19, CDH2, CDH20, CDH22, CDH24, CDH3, CDH4, CDH6, CDH7, CDH8, CDH9, CTNND1, IGSF1, NOP2, RASA1, TRPA1, BRD8, NSUN5, ITGA1, ITGA10, ITGA11, ITGA2, ITGA2B, ITGA3, ITGA4, ITGA5, ITGA6, ITGA7, ITGA8, ITGA9, ITGAD, ITGAE, ITGAL, ITGAM, ITGAV, ITGAX, ITGB1, ITGB2, ITGB3, ITGB4, ITGB5, ITGB6, ITGB7, ITGB8, ITGBL1, MTG1, BCAR1, PTK2

Caption: Cross-regulatory pathways between focal adhesions and cadherins. Reciprocal regulation between focal adhesion proteins and cadherins occurs through different mechanochemical signals and is crucial to establish tensional homeostasis within cells. (A) A mechanosensory complex comprised of VE-cadherin, PECAM1 and VEGFR signals upstream of integrins to activate PI3K and Rac in response to shear flow. Conversely, actomyosin contractility drives integrin-dependent localization of VE-cadherin and p120-catenin to cell–cell junctions. Focal adhesion proteins linking integrins to F-actin are not shown. (B) Activation of the FAK–p130Cas–Rac signaling pathway at focal adhesions in response to substrate stiffness stimulates N-cadherin gene expression. Within adherens junctions, N-cadherin inhibits local PI3K and Rac activity. At adherens junctions, N-cadherin maintains α5 integrins in an inactive conformation to direct fibronectin matrix away from the junction. Focal adhesion proteins linking integrins to F-actin are not shown. (C) The coordinated effects described above in A and B regulate the spatial distribution of forces and signals to drive processes such as cell cycling, stem cell differentiation, fibronectin matrix assembly and collective cell migration.
Paper: The mechanical regulation of integrin–cadherin crosstalk organizes cells, signaling and forces. Keeley L. Mui, et al. J Cell Sci. 2016 Mar 15;129(6):1093-1100. PMC4813297, F3
Pathway figure: Cross-regulatory pathways between focal adhesions and cadherins
